furina (ZFIN:ZDB-GENE-040901-1)
GO-CAM causal activity model. Organism: Danio rerio.

Annotated activities:
- furina acts causally upstream of or within response to bacterium [mutant phenotype: PMID 25624351]
- furina acts causally upstream of or within determination of digestive tract left/right asymmetry [mutant phenotype: PMID 25684355]
- furina acts causally upstream of or within determination of heart left/right asymmetry [mutant phenotype: PMID 25684355]
- furina acts causally upstream of or within determination of left/right asymmetry in lateral mesoderm [mutant phenotype: PMID 25684355]
- furina acts causally upstream of or within heart jogging [mutant phenotype: PMID 25684355]
- furina acts causally upstream of or within cartilage development [genetic interaction, mutant phenotype: PMID 16678149]
- furina acts causally upstream of or within embryonic heart tube left/right pattern formation [mutant phenotype: PMID 25684355]
- furina acts causally upstream of or within cartilage morphogenesis [mutant phenotype: PMID 9007254]
- furina acts causally upstream of or within fin morphogenesis [mutant phenotype: PMID 20419147]
- furina acts causally upstream of or within heart looping [mutant phenotype: PMID 19506109, PMID 25684355]
- furina acts causally upstream of or within embryonic viscerocranium morphogenesis [mutant phenotype: PMID 21073867]